Defects of Coagulation cascade

Organism: Homo sapiens
Source: Reactome R-HSA-9769726

Parent pathway: Diseases of hemostasis
Sub-pathways:
- Defective factor IX causes thrombophilia
- Defective ANO6 does not expose PS, PE on the platelet membrane
- Defective FV causes thrombophilia
- Aggregated β-amyloid interacts with fibrinogen
- Defective factor IX causes hemophilia B
- Defective factor VIII causes hemophilia A

The Reactome module describes disorders that can cause abnormal bleeding due to a shortage (deficiency) of coagulation factor proteins, which are involved in blood clotting. This module also describes elevation of FIX, FV activities associated with thrombophilia. Genetic variants are named following Human Genome Variation Society (HGVS) nomenclature with sequence numbering starting from the first methionine of the protein as +1 (Goodeve AC et al.2011).

Members (sub-pathways included) (21): 12202, ANO6, F10, F11, F2, F5, F8, F9, FGA, FGB, FGG, GGCX, GP1BA, GP1BB, GP5, GP9, PROC, PROS1, TPST1, TPST2, VWF